Organism: Arabidopsis thaliana
Source: AraCyc PMN 17

Reactions in order:
1. phytol + CTP => H+ + phytyl monophosphate + CDP (EC 2.7.1.182)
   enzyme: phytol kinase, encoded by VTE5 (AT5G04490); evidence: PMID 16306049, 16361393. Note: The Arabidopsis thaliana mutant vte5-1 generate by ethylmethane sulfonate (EMS) mutagenesis was shown to be affected in tocopherol biosynthesis in the seeds of the mutant plants [PMID 16361393]. This mutant was additionally shown to have elevated amounts of phytol. The Arabidopsis VTE5 gene was heterologously expressed in E. coli. Extracts of the transgenic bacterium converted phytol into its monophosphorylated form (phytolmonophosphate, PMP) only; no phytyl pyrophosphate was detected after addition of phytol to the extract, showing that the enzyme encoded by VTE5 is a phytol kinase. The enzyme exhibits highest activity in the presence of CTP as cosubstrate, while ATP and GTP do not support the phytol kinase reaction [PMID 16361393]. Phytol kinase activity was detected in protein extracts of Arabidopsis thaliana leaves, more specifically in the chloroplast envelope membrane [PMID 16306049].
2. phytyl monophosphate + a nucleoside triphosphate => phytyl pyrophosphate + a nucleoside diphosphate (EC 2.7.4)
   enzyme: phytyl-P kinase, gene not recorded; activated by GTP, ATP, UTP, CTP; located in chloroplast membrane; evidence: PMID 16306049. Note: This enzymatic activity was detected in protein extracts of Arabidopsis thaliana leaves [PMID 16306049]. The reaction was stimulated by addition of all four nucleotides (ATP, CTP, GTP and UTP) with the same efficiency (although GTP was slightly more effective). As the enzymatic activity appears to be associated with insoluble fractions, and therefore membranes, which corroborates the finding that this activity was detected in chloroplast envelope membranes [PMID 16306049].

Genes (1): VTE5

Pathway name: phytol salvage pathway

Identifier: PWY-5107
Pathway class: Diterpenoid Biosynthesis
Linked pathways: phytyl pyrophosphate -> vitamin E biosynthesis (tocopherols) -> phylloquinol biosynthesis; phytol -> chlorophyll a degradation I
References: PMID 16306049, 16361393

Summary:
Supporting evidence for this pathway in Arabidopsis thaliana col: This pathway is on the list of Accept-If-Predicted Pathways (AIPP) generated for the COMET project, which includes pathways that are present widely throughout the plant kingdom. The AIPP list contains pathways that are automatically accepted if they are predicted for any plant species database. However, AIPP pathways are not automatically imported into databases if they are not predicted by the Pathologic program. Summary from MetaCyc: General Background During senescence chlorophyll is degraded by chlorophyllase. This results in the release of large amounts of chlorophyllide and phytol. Although the degradation pathway of chlorophyllide (see chlorophyll a degradation I) has been the subject of a number of studies, the fate of phytol is not so clear. It has been shown that chlorophyll degradation is linked to vitamin E biosynthesis (tocopherols) during senescence, prompting the hypothesis that phytol released from chlorophyll might be channeled into tocopherol synthesis via a salvage pathway. Feeding experiments of Arabidopsis seedlings with radioactive phytol have indeed shown that, besides chlorophyll, free phytol is incorporated into tocopherol and a variety of undefined lipid esters [PMID 16306049]. Moreover, although it is unlikely that large amounts of phytol released from chlorophyll degradation be incorporated into phylloquinone, this compound was nevertheless identified as a product of phytol recycling along with the other lipid esters [PMID 16306049]. Enzymatic steps: Although both enzyme activities required for this pathway (phytol kinase and phytyl-P kinase activities) have been detected in plants, only the enzymes catalyzing the phytol kinase reaction has been isolated: a mutant involved in tocopherol biosynthesis in Arabidopsis (vte5-1) has been shown to be affected in phytyl-P formation. The gene affected by the mutation was subsequently shown to encode a protein with phytol kinase activity when heterologously expressed in Escherichia coli.
